Organism: Homo sapiens

Regulation collected from pathway and interaction resources:
1. WWTR1 (WW domain-containing transcription regulator protein 1) activates [this gene product] [HINT, HPRD, IntAct, SIGNOR, SPIKE; PMID 33961781, 16189514, 31515488, 23431053]
2. YAP1 (Transcriptional coactivator YAP1) activates [this gene product] [HPRD, SIGNOR; PMID 11358867, 23431053]
3. Binding partners, no direction known: CTBP2 [HPRD, SPIKE; PMID 16189514, 16713569]; VGLL1 [HINT, HPRD, IntAct; PMID 10518497, 20211142, 32296183]; VGLL4 [HINT, IntAct; PMID 33961781, 32296183]

Intercellular roles and location: intracellular

Target: TEAD3
Identifier: Q99594
Protein name: Transcriptional enhancer factor TEF-5